Pathway figure: Proteogenomic analyses indicate bacterial methylotrophy and archaeal heterotrophy are prevalent below the grass root zone
Paper: Proteogenomic analyses indicate bacterial methylotrophy and archaeal heterotrophy are prevalent below the grass root zone. Cristina N. Butterfield, et al. PeerJ. 2016;4:e2687. PMC5103831, F4

Caption: The colored arrows indicate genetic evidence of proteins that catalyze the reactions that transform methanol into CO2 or cell material and colored dots indicate representation in the proteome. Gemmatimonadetes (purple) and Proteobacteria can oxidize formaldehyde via the tetrahydromethanopterin and glutathione-linked pathways, respectively, while Rokubacteria (blue) cannot. Formate is incorporated by the tetrahydrofolate-linked pathway then converted to serine by glycine hydroxymethyltransferase. Serine and glyoxylate are used by serine-glyoxylate transaminase to produce glycine and hydroxypyruvate, which is then converted to D-glycerate. D-glycerate can be phosphorylated by two different kinases, glycerate 2-kinase in Rokubacteria and glycerate kinase in Gemmatimonadetes. Both phosphoglycerates are converted by different enzymes to phosphoenolpyruvate (phosphoglycerate hydratase or phosphoglycerate dehydrogenase) and then to oxaloacetate by phosphoenolpyruvate carboxylase. Gemmatimonadetes and Proteobacteria (green) contain but Rokubacteria lack the canonical malate-intermediated serine formaldehyde assimilation pathway but do encode citric acid/glyoxylate cycle genes that could assimilate carbon (citrate synthase) and regenerate glyoxylate (isocitrate lyase).
